Ortholog: erythrocyte membrane protein band 4.1
KEGG ortholog K06107
Symbol: EPB41

Diseases
Hereditary elliptocytosis (H00231)

Functional classification
KEGG Orthology (KO) > Brite Hierarchies > Protein families: signaling and cellular processes > Cytoskeleton proteins
Cytoskeleton proteins > Eukaryotic cytoskeleton proteins > Actin filaments / Microfilaments > Actin-binding proteins > Ezrin/Radixin/Moesin

Genes in model organisms
Homo sapiens (human): EPB41, EPB41L1, EPB41L2, EPB41L3
Mus musculus (house mouse): Epb41
Rattus norvegicus (rat): Epb41
Danio rerio (zebrafish): epb41a

Cross-references
TC: 8.A.25.1.2

References
Conboy J et al. Molecular cloning of protein 4.1, a major structural element of the human erythrocyte membrane skeleton. Proc Natl Acad Sci U S A 83:9512-6 (1986) PMID:3467321
